One subsystem of OptFlux repository model Arabidopsis_core_model, a genome-scale metabolic model of Arabidopsis thaliana: 7 reactions and 8 genes.

- ATP + Acetylglutamate → ADP + Acetylglutamate 5-phosphate in the chloroplast. A-Glu kinase (EC 2.7.2.8), encoded by 6*(NAGK [AT3G57560]).
- H+, proton + NADPH + Acetylglutamate 5-phosphate → NADP+ + Orthophosphate + Acetylglutamate 5-semialdehyde in the chloroplast. A-GluP reductase (EC 1.2.1.38), encoded by AT2G19940.
- Glutamate + Acetylglutamate 5-semialdehyde → alpha-Ketoglutarate, 2-Oxoglutarate + Acetylornithine in the chloroplast. A-Orn transaminase (EC 2.6.1.11), encoded by WIN1 [AT1G80600].
- Glutamate + Acetylornithine → Acetylglutamate + Ornithine in the chloroplast. A-Orn:A-Glu acetyltransferase (EC 2.3.1.35), encoded by AT2G37500.
- H+, proton + Ornithine + Carbamoyl phosphate ⇌ Orthophosphate + Citrulline in the chloroplast. Orn carbamoyltransferase (EC 2.1.3.3), encoded by OTC [AT1G75330].
- ATP + Citrulline + Aspartate → 3 H+, proton + Diphosphate, Pyrophosphate + Adenosine 5-phosphate + Argininosuccinate in the chloroplast. Arg-SCA synthase (EC 6.3.4.5), encoded by AT4G24830.
- Argininosuccinate → Arginine + Fumarate in the chloroplast. Arg-SCA lyase (EC 4.3.2.1), encoded by AT5G10920.

Subsystem: arginine synthesis